# BluR regulon

Organism: Escherichia coli K-12 MG1655
Source: RegulonDB 14.5
Regulator type: transcription factor
Targets: 4 genes (0 activated, 4 repressed, 0 both)
Site symmetry: inverted-repeat
Sequences: binding site in capitals, flanks in lower case

BluR is a MerR-like regulator that contains an N-terminal helix-turn-helix DNA-binding region and a ligand-binding region in the C-terminal domain . BluR functions as a repressor for genes involved in the modulation of biofilm formation and for acid resistance genes . Its expression is strongly induced at low temperatures . BluR is a paralogue of MlrA, and it represses the transcription of the ycgZ-ymgA-ariR-ymgC operon . This operon is transcribed divergently on the opposite strand, under the control of σ38 (RpoS) RNA polymerase . Its gene products are involved in the production of colanic acid, a component of the biofilm matrix, via the Rcs phosphorelay system .

Regulated transcription units and genes:
- ycgZ-ymgA-ariR-ymgC (promoter ycgZp, sigma70): ycgZ, putative two-component system connector protein YcgZ; ymgA, putative two-component system connector protein YmgA; ariR, putative two-component system connector protein AriR; ymgC, protein YmgC
    repressor, site atttatcattCTGTACACATATTTCGTACAagtttgctat at -29.5 from the transcription start; confirmed evidence (binding of purified proteins; site mutation; gene expression analysis). PMID 19240136, 22783906
- ycgZ-ymgA-ariR-ymgC (promoter ycgZp2, sigma38): ycgZ, putative two-component system connector protein YcgZ; ymgA, putative two-component system connector protein YmgA; ariR, putative two-component system connector protein AriR; ymgC, protein YmgC
    repressor, site atttatcattCTGTACACATATTTCGTACAagtttgctat at -29.5 from the transcription start; confirmed evidence (binding of purified proteins; site mutation; gene expression analysis). PMID 19240136, 22783906

Encoded by: bluR
Also called: BluR; YcgE
Active forms: BluR
